PELP1: pathway-derived functional interactions
Reactome functional interaction network. Organism: Homo sapiens.

PELP1 acts on [activation] AKT1, HRAS, IGF1, IGF1R.
PELP1 is acted on by [activation, same complex, shared input] BOP1, LAS1L, NOL9, PES1, WDR12.
PELP1 is acted on by [activation] C1D, DDX21, DIS3, EBNA1BP2, ERI1, EXOSC10, GNL3, ISG20L2, MPHOSPH6, MTREX.
PELP1 is acted on by [expression control, same complex, shared input] ESR1.
PELP1 is acted on by [expression control] CTBP2.
PELP1 is functionally linked, without direction, to [same complex, same reaction, shared input] AR, EPAS1.
PELP1 is functionally linked, without direction, to [same complex, shared input] BCAR1, GRB2, NR3C1, PIK3CA, PIK3R1, SHC1, SOS1, SRC.
PELP1 is functionally linked, without direction, to [same complex] JAK2, NCOA3, SENP3, TEX10, WDR18.
PELP1 is functionally linked, without direction, to [same reaction] FHL2, HIF1A.
PELP1 is functionally linked, without direction, to [shared input] CSK.